EC 4.1.1.91: salicylate decarboxylase

Reaction catalysed:
- salicylate + H(+) = phenol + CO2
Other names: salicylic acid decarboxylase
Comments:
- In the reverse direction the enzyme catalyzes the regioselective carboxylation of phenol into stoichiometric amounts of salicylate.
- The enzyme also catalyzes the reversible decarboxylation of 2,4-dihydroxybenzoate, 2,6-dihydroxybenzoate, 2,3-dihydroxybenzoate and 4-aminosalicylate.
Class: Lyases (EC 4.-.-.-) > Carbon-carbon lyases (EC 4.1.-.-) > Carboxy-lyases (EC 4.1.1.-)
Rhea reactions: salicylate + H(+) = phenol + CO2 (RHEA:30703)

Swiss-Prot proteins (1 in 1 organisms):
- Cutaneotrichosporon moniliiforme (Yeast) (Trichosporon moniliiforme): sdc (P0CT50)
